Hao2 (MGI:MGI:96012)
Organism: Mus musculus
Type: Gene Ontology causal activity model

Other statements:
- Hao2 (located in mitochondrion) [high throughput direct assay: PMID 18614015]